Equation: 4-CDP-2-C-methyl-D-erythritol 2-phosphate = 2-C-methyl-D-erythritol 2,4-cyclic diphosphate + CMP
Left side:
- 4-CDP-2-C-methyl-D-erythritol 2-phosphate [4-CDP-2-C-methyl-D-erythritol 2-phosphate(4−)]: CHEBI:57919; formula C14H22N3O17P3, charge -4; SMILES C[C@@](CO)(OP(=O)([O-])[O-])[C@H](O)COP(=O)([O-])OP(=O)([O-])OC[C@H]1O[C@@H](n2ccc(N)nc2=O)[C@H](O)[C@@H]1O
Right side:
- 2-C-methyl-D-erythritol 2,4-cyclic diphosphate [2-C-methyl-D-erythritol 2,4-cyclic diphosphate(2−)]: CHEBI:58483; formula C5H10O9P2, charge -2; SMILES C[C@@]1(CO)OP(=O)([O-])OP(=O)([O-])OC[C@H]1O
- CMP [cytidine 5'-monophosphate(2−)]: CHEBI:60377; formula C9H12N3O8P, charge -2; SMILES Nc1ccn([C@@H]2O[C@H](COP(=O)([O-])[O-])[C@@H](O)[C@H]2O)c(=O)n1
Reaction SMILES (left to right): C[C@@](CO)(OP(=O)([O-])[O-])[C@H](O)COP(=O)([O-])OP(=O)([O-])OC[C@H]1O[C@@H](N2C=CC(N)=NC2=O)[C@H](O)[C@@H]1O>>C[C@@]1(CO)OP(=O)([O-])OP(=O)([O-])OC[C@H]1O.NC1=NC(=O)N([C@@H]2O[C@H](COP(=O)([O-])[O-])[C@@H](O)[C@H]2O)C=C1
Status: approved, chemically balanced.

Enzymes curated in Swiss-Prot (527 proteins, 527 organisms):
- Campylobacter jejuni subsp. jejuni serotype O:2 (strain ATCC 700819 / NCTC 11168): ispDF (Q9PM68; experimental; PMID:15233799)
- Escherichia coli (strain K12): ispF (P62617; experimental; PMID:10694574, PMID:22839733)
- Mycobacterium tuberculosis (strain ATCC 25618 / H37Rv): ispF (P9WKG5; experimental; PMID:20189102)
- Plasmodium falciparum (isolate HB3): IspF (P62369; experimental; PMID:11389720)
- Thermus thermophilus (strain ATCC 27634 / DSM 579 / HB8): ispF (Q8RQP5; experimental; PMID:12499535)
- Acaryochloris marina (strain MBIC 11017): ispF (B0CBC9; by sequence model)
- Acidothermus cellulolyticus (strain ATCC 43068 / DSM 8971 / 11B): ispF (A0LQZ7; by sequence model)
- Acinetobacter baumannii (strain AB0057): ispF (B7I9W0; by sequence model)
- Acinetobacter baumannii (strain AB307-0294): ispF (B7H1F3; by sequence model)
- Acinetobacter baumannii (strain ACICU): ispF (B2I336; by sequence model)
- Acinetobacter baumannii (strain ATCC 17978 / DSM 105126 / CIP 53.77 / LMG 1025 / NCDC KC755 / 5377): ispF (A3M665; by sequence model)
- Acinetobacter baumannii (strain AYE): ispF (B0V6G3; by sequence model)
- Acinetobacter baumannii (strain SDF): ispF (B0VMT6; by sequence model)
- Acinetobacter baylyi (strain ATCC 33305 / BD413 / ADP1): ispF (Q6FAU4; by sequence model)
- Actinobacillus pleuropneumoniae serotype 3 (strain JL03): ispF (B0BP83; by sequence model)
- Actinobacillus pleuropneumoniae serotype 5b (strain L20): ispF (A3N0G3; by sequence model)
- Actinobacillus pleuropneumoniae serotype 7 (strain AP76): ispF (B3H1E2; by sequence model)
- Actinobacillus succinogenes (strain ATCC 55618 / DSM 22257 / CCUG 43843 / 130Z): ispF (A6VQY0; by sequence model)
- Agathobacter rectalis (strain ATCC 33656 / DSM 3377 / JCM 17463 / KCTC 5835 / VPI 0990) (Eubacterium rectale): ispF (C4Z8W9; by sequence model)
- Agrobacterium fabrum (strain C58 / ATCC 33970) (Agrobacterium tumefaciens (strain C58)): ispDF (Q8UFF4; by sequence model)
- Akkermansia muciniphila (strain ATCC BAA-835 / DSM 22959 / JCM 33894 / BCRC 81048 / CCUG 64013 / CIP 107961 / Muc): ispF (B2URI3; by sequence model)
- Albidiferax ferrireducens (strain ATCC BAA-621 / DSM 15236 / T118) (Rhodoferax ferrireducens): ispDF (Q21YT7; by sequence model)
- Alcanivorax borkumensis (strain ATCC 700651 / DSM 11573 / NCIMB 13689 / SK2): ispF (Q0VQD3; by sequence model)
- Aliarcobacter butzleri (strain RM4018) (Arcobacter butzleri): ispDF (A8ER37; by sequence model)
- Aliivibrio fischeri (strain ATCC 700601 / ES114) (Vibrio fischeri): ispF (Q5E329; by sequence model)
- Aliivibrio fischeri (strain MJ11) (Vibrio fischeri): ispF (B5FAF6; by sequence model)
- Aliivibrio salmonicida (strain LFI1238) (Vibrio salmonicida (strain LFI1238)): ispF (B6EKL5; by sequence model)
- Alkalilimnicola ehrlichii (strain ATCC BAA-1101 / DSM 17681 / MLHE-1): ispF (Q0A7K7; by sequence model)
- Alkaliphilus metalliredigens (strain QYMF): ispF (A6TWK9; by sequence model)
- Alkaliphilus oremlandii (strain OhILAs) (Clostridium oremlandii (strain OhILAs)): ispF (A8MLB2; by sequence model)
- Anaeromyxobacter dehalogenans (strain 2CP-C): ispDF (Q2IQG8; by sequence model)
- Anaeromyxobacter sp. (strain Fw109-5): ispDF (A7HDA2; by sequence model)
- Anaplasma marginale (strain St. Maries): ispF (Q5P993; by sequence model)
- Anaplasma phagocytophilum (strain HZ): ispF (Q2GIK8; by sequence model)
- Aquifex aeolicus (strain VF5): ispF (O67089; by sequence model)
- Arabidopsis thaliana (Mouse-ear cress): ISPF (Q9CAK8; curator inference; PMID:16231155)
- Aromatoleum aromaticum (strain DSM 19018 / LMG 30748 / EbN1) (Azoarcus sp. (strain EbN1)): ispF (Q5NYK0; by sequence model)
- Azoarcus olearius: ispF (A1K645; by sequence model)
- Azobacteroides pseudotrichonymphae genomovar. CFP2: ispF (B6YRV8; by sequence model)
- Azorhizobium caulinodans (strain ATCC 43989 / DSM 5975 / JCM 20966 / LMG 6465 / NBRC 14845 / NCIMB 13405 / ORS 571): ispDF (A8IBL6; by sequence model)
- Azotobacter vinelandii (strain DJ / ATCC BAA-1303): ispF (C1DSS0; by sequence model)
- Bacillus anthracis: ispF (Q81VV4; by sequence model)
- Bacillus anthracis (strain A0248): ispF (C3P9N2; by sequence model)
- Bacillus anthracis (strain CDC 684 / NRRL 3495): ispF (C3LJ59; by sequence model)
- Bacillus cereus (strain 03BB102): ispF (C1ET16; by sequence model)
- Bacillus cereus (strain AH187): ispF (B7HQS1; by sequence model)
- Bacillus cereus (strain AH820): ispF (B7JK94; by sequence model)
- Bacillus cereus (strain ATCC 10987 / NRS 248): ispF (Q73FC0; by sequence model)
- Bacillus cereus (strain ATCC 14579 / DSM 31 / CCUG 7414 / JCM 2152 / NBRC 15305 / NCIMB 9373 / NCTC 2599 / NRRL B-3711): ispF (Q81J62; by sequence model)
- Bacillus cereus (strain B4264): ispF (B7HJ25; by sequence model)
- Bacillus cereus (strain G9842): ispF (B7ISZ6; by sequence model)
- Bacillus cereus (strain Q1): ispF (B9IZH1; by sequence model)
- Bacillus cereus (strain ZK / E33L): ispF (Q63HB3; by sequence model)
- Bacillus cytotoxicus (strain DSM 22905 / CIP 110041 / 391-98 / NVH 391-98): ispF (A7GJZ8; by sequence model)
- Bacillus licheniformis (strain ATCC 14580 / DSM 13 / JCM 2505 / CCUG 7422 / NBRC 12200 / NCIMB 9375 / NCTC 10341 / NRRL NRS-1264 / Gibson 46): ispF (Q65PD1; by sequence model)
- Bacillus mycoides (strain KBAB4) (Bacillus weihenstephanensis): ispF (A9VN99; by sequence model)
- Bacillus pumilus (strain SAFR-032): ispF (A8F959; by sequence model)
- Bacillus subtilis (strain 168): ispF (Q06756; by sequence model)
- Bacillus thuringiensis (strain Al Hakam): ispF (A0R8F8; by sequence model)
- Bacillus thuringiensis subsp. konkukian (strain 97-27): ispF (Q6HPT1; by sequence model)
- Bacillus velezensis (strain DSM 23117 / BGSC 10A6 / LMG 26770 / FZB42) (Bacillus amyloliquefaciens subsp. plantarum): ispF (A7Z0L3; by sequence model)
- Bacteroides fragilis (strain ATCC 25285 / DSM 2151 / CCUG 4856 / JCM 11019 / LMG 10263 / NCTC 9343 / Onslow / VPI 2553 / EN-2): ispF (Q5L8X2; by sequence model)
- Bacteroides fragilis (strain YCH46): ispF (Q64P34; by sequence model)
- Bacteroides thetaiotaomicron (strain ATCC 29148 / DSM 2079 / JCM 5827 / CCUG 10774 / NCTC 10582 / VPI-5482 / E50): ispF (Q8A0Y7; by sequence model)
- Bartonella bacilliformis (strain ATCC 35685 / KC583 / Herrer 020/F12,63): ispDF (A1USA2; by sequence model)
- Bartonella henselae (strain ATCC 49882 / DSM 28221 / CCUG 30454 / Houston 1) (Rochalimaea henselae): ispDF (Q6G3Z8; by sequence model)
- Bartonella quintana (strain Toulouse) (Rochalimaea quintana): ispDF (Q6G164; by sequence model)
- Bartonella tribocorum (strain DSM 28219 / CCUG 45778 / CIP 105476 / IBS 506): ispDF (A9IS87; by sequence model)
- Bifidobacterium longum (strain NCC 2705): ispF (Q8G5L2; by sequence model)
- Bifidobacterium longum subsp. infantis (strain ATCC 15697 / DSM 20088 / JCM 1222 / NCTC 11817 / S12): ispF (B7GT04; by sequence model)
- Blochmanniella pennsylvanica (strain BPEN): ispF (Q493M8; by sequence model)
- Bordetella avium (strain 197N): ispF (Q2KUX6; by sequence model)
- Bordetella bronchiseptica (strain ATCC BAA-588 / NCTC 13252 / RB50) (Alcaligenes bronchisepticus): ispF (Q7WCW4; by sequence model)
- Bordetella parapertussis (strain 12822 / ATCC BAA-587 / NCTC 13253): ispF (Q7W5D0; by sequence model)
- Bordetella pertussis (strain Tohama I / ATCC BAA-589 / NCTC 13251): ispF (Q7VZN1; by sequence model)
- Bordetella petrii (strain ATCC BAA-461 / DSM 12804 / CCUG 43448 / CIP 107267 / Se-1111R): ispF (A9II47; by sequence model)
- Brachyspira hyodysenteriae (strain ATCC 49526 / WA1): ispF (C0R0Y4; by sequence model)
- Bradyrhizobium diazoefficiens (strain JCM 10833 / BCRC 13528 / IAM 13628 / NBRC 14792 / USDA 110): ispDF (Q89LQ8; by sequence model)
- Bradyrhizobium sp. (strain BTAi1 / ATCC BAA-1182): ispDF (A5EIY9; by sequence model)
- Bradyrhizobium sp. (strain ORS 278): ispDF (A4YUQ7; by sequence model)
- Brucella abortus (strain 2308): ispDF (Q2YPW1; by sequence model)
- Brucella abortus biovar 1 (strain 9-941): ispDF (Q57D18; by sequence model)
- Brucella anthropi (strain ATCC 49188 / DSM 6882 / CCUG 24695 / JCM 21032 / LMG 3331 / NBRC 15819 / NCTC 12168 / Alc 37) (Ochrobactrum anthropi): ispDF (A6X0N1; by sequence model)
- Brucella melitensis biotype 1 (strain ATCC 23456 / CCUG 17765 / NCTC 10094 / 16M): ispDF (Q8YHD8; by sequence model)
- Brucella ovis (strain ATCC 25840 / 63/290 / NCTC 10512): ispDF (A5VQP4; by sequence model)
- Brucella suis biovar 1 (strain 1330): ispDF (Q8G0H4; by sequence model)
- Buchnera aphidicola subsp. Acyrthosiphon pisum (strain 5A): ispF (B8D9J7; by sequence model)
- Buchnera aphidicola subsp. Acyrthosiphon pisum (strain APS) (Acyrthosiphon pisum symbiotic bacterium): ispF (P57494; by sequence model)
- Buchnera aphidicola subsp. Acyrthosiphon pisum (strain Tuc7): ispF (B8D7U9; by sequence model)
- Buchnera aphidicola subsp. Schizaphis graminum (strain Sg): ispF (Q8K9D7; by sequence model)
- Burkholderia ambifaria (strain ATCC BAA-244 / DSM 16087 / CCUG 44356 / LMG 19182 / AMMD) (Burkholderia cepacia (strain AMMD)): ispF (Q0BED7; by sequence model)
- Burkholderia ambifaria (strain MC40-6): ispF (B1YS10; by sequence model)
- Burkholderia cenocepacia (strain ATCC BAA-245 / DSM 16553 / LMG 16656 / NCTC 13227 / J2315 / CF5610) (Burkholderia cepacia (strain J2315)): ispF (B4EC22; by sequence model)
- Burkholderia cenocepacia (strain HI2424): ispF (A0K866; by sequence model)
- Burkholderia lata (strain ATCC 17760 / DSM 23089 / LMG 22485 / NCIMB 9086 / R18194 / 383): ispF (Q39FB9; by sequence model)
- Burkholderia mallei (strain ATCC 23344): ispF (Q62JI6; by sequence model)
- Burkholderia mallei (strain NCTC 10229): ispF (A2SBD7; by sequence model)
- Burkholderia mallei (strain NCTC 10247): ispF (A3MKM3; by sequence model)
- Burkholderia mallei (strain SAVP1): ispF (A1V4Z9; by sequence model)
- Burkholderia multivorans (strain ATCC 17616 / 249): ispF (A9AIT6; by sequence model)
- Burkholderia orbicola (strain AU 1054): ispF (Q1BHA4; by sequence model)
- Burkholderia orbicola (strain MC0-3): ispF (B1JTX0; by sequence model)
- Burkholderia pseudomallei (strain 1106a): ispF (A3NWD9; by sequence model)
- Burkholderia pseudomallei (strain 1710b): ispF (Q3JRA0; by sequence model)
- Burkholderia pseudomallei (strain 668): ispF (A3NAL8; by sequence model)
- Burkholderia pseudomallei (strain K96243): ispF (Q63T71; by sequence model)
- Burkholderia thailandensis (strain ATCC 700388 / DSM 13276 / CCUG 48851 / CIP 106301 / E264): ispF (Q2SWT5; by sequence model)
- Burkholderia vietnamiensis (strain G4 / LMG 22486) (Burkholderia cepacia (strain R1808)): ispF (A4JF19; by sequence model)
- Caldanaerobacter subterraneus subsp. tengcongensis (strain DSM 15242 / JCM 11007 / NBRC 100824 / MB4) (Thermoanaerobacter tengcongensis): ispF (Q8R7S8; by sequence model)
- Caldicellulosiruptor bescii (strain ATCC BAA-1888 / DSM 6725 / KCTC 15123 / Z-1320) (Anaerocellum thermophilum): ispF (B9MRD4; by sequence model)
- Caldicellulosiruptor saccharolyticus (strain ATCC 43494 / DSM 8903 / Tp8T 6331): ispF (A4XJU4; by sequence model)
- Campylobacter concisus (strain 13826): ispDF (A7ZCQ2; by sequence model)
- Campylobacter curvus (strain 525.92): ispDF (A7GZI1; by sequence model)
- Campylobacter fetus subsp. fetus (strain 82-40): ispDF (A0RN28; by sequence model)
- Campylobacter hominis (strain ATCC BAA-381 / DSM 21671 / CCUG 45161 / LMG 19568 / NCTC 13146 / CH001A): ispDF (A7I1V2; by sequence model)
- Campylobacter jejuni (strain RM1221): ispDF (Q5HSI4; by sequence model)
- Campylobacter jejuni subsp. doylei (strain ATCC BAA-1458 / RM4099 / 269.97): ispDF (A7H5V8; by sequence model)
- Campylobacter jejuni subsp. jejuni serotype O:23/36 (strain 81-176): ispDF (A1W1K9; by sequence model)
- Campylobacter jejuni subsp. jejuni serotype O:6 (strain 81116 / NCTC 11828): ispDF (A8FNR8; by sequence model)
- Campylobacter lari (strain RM2100 / D67 / ATCC BAA-1060): ispDF (B9KEX3; by sequence model)
- Carboxydothermus hydrogenoformans (strain ATCC BAA-161 / DSM 6008 / Z-2901): ispF (Q3A9N8; by sequence model)
- Catharanthus roseus (Madagascar periwinkle) (Vinca rosea): ISPF (Q9M4W3; by similarity)
- Caulobacter vibrioides (strain ATCC 19089 / CIP 103742 / CB 15) (Caulobacter crescentus): ispDF (Q9A7I5; by sequence model)
- Caulobacter vibrioides (strain NA1000 / CB15N) (Caulobacter crescentus): ispDF (B8GW85; by sequence model)
- Cellvibrio japonicus (strain Ueda107) (Pseudomonas fluorescens subsp. cellulosa): ispF (B3PJB0; by sequence model)
- Cereibacter sphaeroides (strain ATCC 17023 / DSM 158 / JCM 6121 / CCUG 31486 / LMG 2827 / NBRC 12203 / NCIMB 8253 / ATH 2.4.1.) (Rhodobacter sphaeroides): ispF (Q3J2K8; by sequence model)
- Cereibacter sphaeroides (strain ATCC 17025 / ATH 2.4.3) (Rhodobacter sphaeroides): ispF (A4WSL4; by sequence model)
- Cereibacter sphaeroides (strain ATCC 17029 / ATH 2.4.9) (Rhodobacter sphaeroides): ispF (A3PJQ4; by sequence model)
- Cereibacter sphaeroides (strain KD131 / KCTC 12085) (Rhodobacter sphaeroides): ispF (B9KSH9; by sequence model)
- Chelativorans sp. (strain BNC1): ispDF (Q11HV9; by sequence model)
- Chlamydia abortus (strain DSM 27085 / S26/3) (Chlamydophila abortus): ispF (Q5L6S2; by sequence model)
- Chlamydia caviae (strain ATCC VR-813 / DSM 19441 / 03DC25 / GPIC) (Chlamydophila caviae): ispF (Q824F7; by sequence model)
- Chlamydia felis (strain Fe/C-56) (Chlamydophila felis): ispF (Q253F4; by sequence model)
- Chlamydia muridarum (strain MoPn / Nigg): ispF (Q9PJV8; by sequence model)
- Chlamydia pneumoniae (Chlamydophila pneumoniae): ispF (Q9Z805; by sequence model)
- Chlamydia trachomatis serovar A (strain ATCC VR-571B / DSM 19440 / HAR-13): ispF (Q3KLR6; by sequence model)
- Chlamydia trachomatis serovar D (strain ATCC VR-885 / DSM 19411 / UW-3/Cx): ispF (O84441; by sequence model)
- Chlamydia trachomatis serovar L2 (strain ATCC VR-902B / DSM 19102 / 434/Bu): ispF (B0B806; by sequence model)
- Chlamydia trachomatis serovar L2b (strain UCH-1/proctitis): ispF (B0BC71; by sequence model)
- Chlorobaculum parvum (strain DSM 263 / NCIMB 8327) (Chlorobium vibrioforme subsp. thiosulfatophilum): ispF (B3QPS3; by sequence model)
- Chlorobaculum tepidum (strain ATCC 49652 / DSM 12025 / NBRC 103806 / TLS) (Chlorobium tepidum): ispF (Q8KC25; by sequence model)
- Chlorobium chlorochromatii (strain CaD3): ispF (Q3APP2; by sequence model)
- Chlorobium luteolum (strain DSM 273 / BCRC 81028 / 2530) (Pelodictyon luteolum): ispF (Q3B2H9; by sequence model)
- Chlorobium phaeobacteroides (strain BS1): ispF (B3EMU1; by sequence model)
- Chlorobium phaeobacteroides (strain DSM 266 / SMG 266 / 2430): ispF (A1BE20; by sequence model)
- Chlorobium phaeovibrioides (strain DSM 265 / 1930) (Prosthecochloris vibrioformis (strain DSM 265)): ispF (A4SFZ0; by sequence model)
- Chloroherpeton thalassium (strain ATCC 35110 / GB-78): ispF (B3QV82; by sequence model)
- Chromobacterium violaceum (strain ATCC 12472 / DSM 30191 / JCM 1249 / CCUG 213 / NBRC 12614 / NCIMB 9131 / NCTC 9757 / MK): ispF (Q7NYL5; by sequence model)
- Chromohalobacter israelensis (strain ATCC BAA-138 / DSM 3043 / CIP 106854 / NCIMB 13768 / 1H11) (Chromohalobacter salexigens): ispF (Q1QU74; by sequence model)
- Citrobacter koseri (strain ATCC BAA-895 / CDC 4225-83 / SGSC4696): ispF (A8ANW0; by sequence model)
- Clavibacter michiganensis subsp. michiganensis (strain NCPPB 382): ispDF (A5CTY4; by sequence model)
- Clostridioides difficile (strain 630) (Peptoclostridium difficile): ispF (Q18CD3; by sequence model)
- Clostridium acetobutylicum (strain ATCC 824 / DSM 792 / JCM 1419 / IAM 19013 / LMG 5710 / NBRC 13948 / NRRL B-527 / VKM B-1787 / 2291 / W): ispF (Q97LX0; by sequence model)
- Clostridium beijerinckii (strain ATCC 51743 / NCIMB 8052) (Clostridium acetobutylicum): ispF (A6LQ55; by sequence model)
- Clostridium botulinum (strain 657 / Type Ba4): ispF (C3KXW6; by sequence model)
- Clostridium botulinum (strain ATCC 19397 / Type A): ispF (A7FQ95; by sequence model)
- Clostridium botulinum (strain Alaska E43 / Type E3): ispF (B2UYW8; by sequence model)
- Clostridium botulinum (strain Eklund 17B / Type B): ispF (B2TIU0; by sequence model)
- Clostridium botulinum (strain Hall / ATCC 3502 / NCTC 13319 / Type A): ispF (A5HXW3; by sequence model)
- Clostridium botulinum (strain Kyoto / Type A2): ispF (C1FQ26; by sequence model)
- Clostridium botulinum (strain Langeland / NCTC 10281 / Type F): ispF (A7G9H1; by sequence model)
- Clostridium botulinum (strain Loch Maree / Type A3): ispF (B1KRX5; by sequence model)
- Clostridium botulinum (strain Okra / Type B1): ispF (B1ID41; by sequence model)
- Clostridium kluyveri (strain ATCC 8527 / DSM 555 / NBRC 12016 / NCIMB 10680 / K1): ispF (A5N3R3; by sequence model)
- Clostridium kluyveri (strain NBRC 12016): ispF (B9DXE4; by sequence model)
- Clostridium novyi (strain NT): ispF (A0Q3K0; by sequence model)
- Clostridium perfringens (strain 13 / Type A): ispF (Q8XI08; by sequence model)
- Clostridium perfringens (strain ATCC 13124 / DSM 756 / JCM 1290 / NCIMB 6125 / NCTC 8237 / Type A): ispF (Q0TMY4; by sequence model)
- Clostridium perfringens (strain SM101 / Type A): ispF (Q0SQN0; by sequence model)
- Clostridium tetani (strain Massachusetts / E88): ispF (Q899E9; by sequence model)
- Colwellia psychrerythraea (strain 34H / ATCC BAA-681) (Vibrio psychroerythus): ispF (Q487E8; by sequence model)
- Corynebacterium diphtheriae (strain ATCC 700971 / NCTC 13129 / Biotype gravis): ispF (Q6NFC2; by sequence model)
- Corynebacterium efficiens (strain DSM 44549 / YS-314 / AJ 12310 / JCM 11189 / NBRC 100395): ispF (Q8FMI4; by sequence model)
- Corynebacterium glutamicum (strain ATCC 13032 / DSM 20300 / JCM 1318 / BCRC 11384 / CCUG 27702 / LMG 3730 / NBRC 12168 / NCIMB 10025 / NRRL B-2784 / 534): ispF (Q8NMB9; by sequence model)
- Corynebacterium glutamicum (strain R): ispF (A4QH59; by sequence model)
- Corynebacterium jeikeium (strain K411): ispF (Q4JXJ6; by sequence model)
- Corynebacterium urealyticum (strain ATCC 43042 / DSM 7109): ispF (B1VIQ0; by sequence model)
- Cronobacter sakazakii (strain ATCC BAA-894) (Enterobacter sakazakii): ispF (A7MJ58; by sequence model)
- Cupriavidus metallidurans (strain ATCC 43123 / DSM 2839 / NBRC 102507 / CH34) (Ralstonia metallidurans): ispF (Q1LLZ4; by sequence model)
- Cupriavidus necator (strain ATCC 17699 / DSM 428 / KCTC 22496 / NCIMB 10442 / H16 / Stanier 337) (Ralstonia eutropha): ispF (Q0KBM9; by sequence model)
- Cupriavidus pinatubonensis (strain JMP 134 / LMG 1197) (Cupriavidus necator (strain JMP 134)): ispF (Q472F1; by sequence model)
- Cupriavidus taiwanensis (strain DSM 17343 / BCRC 17206 / CCUG 44338 / CIP 107171 / LMG 19424 / R1) (Ralstonia taiwanensis (strain LMG 19424)): ispF (B3R4U4; by sequence model)
- Cutibacterium acnes (strain DSM 16379 / KPA171202) (Propionibacterium acnes): ispF (Q6AAV7; by sequence model)
- Cyanothece sp. (strain PCC 7425 / ATCC 29141): ispF (B8HVI5; by sequence model)
- Cytophaga hutchinsonii (strain ATCC 33406 / DSM 1761 / CIP 103989 / NBRC 15051 / NCIMB 9469 / D465): ispF (Q11Q93; by sequence model)
- Dechloromonas aromatica (strain RCB): ispF (Q47EL1; by sequence model)
- Dehalococcoides mccartyi (strain ATCC BAA-2266 / KCTC 15142 / 195) (Dehalococcoides ethenogenes (strain 195)): ispF (Q3ZAD6; by sequence model)
- Dehalococcoides mccartyi (strain CBDB1): ispF (Q3ZWG5; by sequence model)
- Deinococcus radiodurans (strain ATCC 13939 / DSM 20539 / JCM 16871 / CCUG 27074 / LMG 4051 / NBRC 15346 / NCIMB 9279 / VKM B-1422 / R1): ispF (Q9RXS6; by sequence model)
- Desulfatibacillum aliphaticivorans: ispF (B8FHQ6; by sequence model)
- Desulfitobacterium hafniense (strain DSM 10664 / DCB-2): ispF (B8G1T9; by sequence model)
- Desulfitobacterium hafniense (strain Y51): ispF (Q250Q9; by sequence model)
- Desulforamulus reducens (strain ATCC BAA-1160 / DSM 100696 / MI-1) (Desulfotomaculum reducens): ispF (A4J0Y4; by sequence model)
- Desulforudis audaxviator (strain MP104C): ispDF (B1I0S9; by sequence model)
- Desulfosudis oleivorans (strain DSM 6200 / JCM 39069 / Hxd3) (Desulfococcus oleovorans): ispF (A9A0H0; by sequence model)
- Desulfotalea psychrophila (strain LSv54 / DSM 12343): ispDF (Q6ARN9; by sequence model)
- Dinoroseobacter shibae (strain DSM 16493 / NCIMB 14021 / DFL 12): ispDF (A8LKV5; by sequence model)
- Ectopseudomonas mendocina (strain ymp) (Pseudomonas mendocina): ispF (A4XWR4; by sequence model)
- Edwardsiella ictaluri (strain 93-146): ispF (C5BGJ0; by sequence model)
- Ehrlichia canis (strain Jake): ispF (Q3YT02; by sequence model)
- Ehrlichia chaffeensis (strain ATCC CRL-10679 / Arkansas): ispF (Q2GHV0; by sequence model)
- Ehrlichia ruminantium (strain Gardel): ispF (Q5FF92; by sequence model)
- Ehrlichia ruminantium (strain Welgevonden): ispF (Q5HC74; by sequence model)
- Ehrlichia sennetsu (strain ATCC VR-367 / Miyayama) (Neorickettsia sennetsu): ispF (Q2GER2; by sequence model)
- Endomicrobium trichonymphae: ispF (B1GYT3; by sequence model)
- Enterobacter sp. (strain 638): ispF (A4WDV1; by sequence model)
- Enterococcus faecalis (strain ATCC 700802 / V583): ispF (Q839V8; by sequence model)
- Erwinia tasmaniensis (strain DSM 17950 / CFBP 7177 / CIP 109463 / NCPPB 4357 / Et1/99): ispF (B2VFZ6; by sequence model)
- Erythrobacter litoralis (strain HTCC2594): ispDF (Q2NAE1; by sequence model)
- Escherichia coli (strain 55989 / EAEC): ispF (B7LEG4; by sequence model)
- Escherichia coli (strain ATCC 8739 / DSM 1576 / NBRC 3972 / NCIMB 8545 / WDCM 00012 / Crooks): ispF (B1IUT3; by sequence model)
- Escherichia coli (strain K12 / DH10B): ispF (B1XCS2; by sequence model)
- Escherichia coli (strain K12 / MC4100 / BW2952): ispF (C4ZZQ0; by sequence model)
- Escherichia coli (strain SE11): ispF (B6I6D6; by sequence model)
- Escherichia coli (strain SMS-3-5 / SECEC): ispF (B1LQ66; by sequence model)
- Escherichia coli (strain UTI89 / UPEC): ispF (Q1R7U5; by sequence model)
- Escherichia coli O127:H6 (strain E2348/69 / EPEC): ispF (B7UHG5; by sequence model)
- Escherichia coli O139:H28 (strain E24377A / ETEC): ispF (A7ZQJ0; by sequence model)
- Escherichia coli O157:H7: ispF (P62618; by sequence model)
- Escherichia coli O157:H7 (strain EC4115 / EHEC): ispF (B5Z3A8; by sequence model)
- Escherichia coli O17:K52:H18 (strain UMN026 / ExPEC): ispF (B7N6X6; by sequence model)
- Escherichia coli O1:K1 / APEC: ispF (A1AEU0; by sequence model)
- Escherichia coli O45:K1 (strain S88 / ExPEC): ispF (B7MKM0; by sequence model)
- Escherichia coli O6:H1 (strain CFT073 / ATCC 700928 / UPEC): ispF (Q8FEJ6; by sequence model)
- Escherichia coli O6:K15:H31 (strain 536 / UPEC): ispF (Q0TEB2; by sequence model)
- Escherichia coli O7:K1 (strain IAI39 / ExPEC): ispF (B7NT90; by sequence model)
- Escherichia coli O8 (strain IAI1): ispF (B7LXF8; by sequence model)
- Escherichia coli O81 (strain ED1a): ispF (B7MZ47; by sequence model)
- Escherichia coli O9:H4 (strain HS): ispF (A8A3M5; by sequence model)
- Escherichia fergusonii (strain ATCC 35469 / DSM 13698 / CCUG 18766 / IAM 14443 / JCM 21226 / LMG 7866 / NBRC 102419 / NCTC 12128 / CDC 0568-73): ispF (B7LWK9; by sequence model)
- Finegoldia magna (strain ATCC 29328 / DSM 20472 / WAL 2508) (Peptostreptococcus magnus): ispF (B0S2Q7; by sequence model)
- Francisella philomiragia subsp. philomiragia (strain ATCC 25017 / CCUG 19701 / FSC 153 / O#319-036): ispF (B0TYX5; by sequence model)
- Francisella tularensis subsp. holarctica (strain FTNF002-00 / FTA): ispF (A7NBK5; by sequence model)
- Francisella tularensis subsp. holarctica (strain LVS): ispF (Q2A3Z7; by sequence model)
- Francisella tularensis subsp. holarctica (strain OSU18): ispF (Q0BMD2; by sequence model)
- Francisella tularensis subsp. mediasiatica (strain FSC147): ispF (B2SDD4; by sequence model)
- Francisella tularensis subsp. novicida (strain ATCC 15482 / CCUG 33449 / U112): ispF (A0Q6Y1; by sequence model)
- Francisella tularensis subsp. tularensis (strain FSC 198): ispF (Q14H93; by sequence model)
- Francisella tularensis subsp. tularensis (strain SCHU S4 / Schu 4): ispF (Q5NFU1; by sequence model)
- Francisella tularensis subsp. tularensis (strain WY96-3418): ispF (A4IYG6; by sequence model)
- Frankia alni (strain DSM 45986 / CECT 9034 / ACN14a): ispF (Q0RBN8; by sequence model)
- Frankia casuarinae (strain DSM 45818 / CECT 9043 / HFP020203 / CcI3): ispF (Q2J543; by sequence model)
- Fusobacterium nucleatum subsp. nucleatum (strain ATCC 25586 / DSM 15643 / BCRC 10681 / CIP 101130 / JCM 8532 / KCTC 2640 / LMG 13131 / VPI 4355): ispF (Q8R6E7; by sequence model)
- Gemmatimonas aurantiaca (strain DSM 14586 / JCM 11422 / NBRC 100505 / T-27): ispF (C1A8W3; by sequence model)
- Geobacillus kaustophilus (strain HTA426): ispF (Q5L432; by sequence model)
- Geobacillus sp. (strain WCH70): ispF (C5D3P3; by sequence model)
- Geobacillus thermodenitrificans (strain NG80-2): ispF (A4IJG5; by sequence model)
- Geobacter metallireducens (strain ATCC 53774 / DSM 7210 / GS-15): ispF (Q39ZL6; by sequence model)
- Geobacter sulfurreducens (strain ATCC 51573 / DSM 12127 / PCA): ispF (Q747A0; by sequence model)
- Geotalea daltonii (strain DSM 22248 / JCM 15807 / FRC-32) (Geobacter daltonii): ispF (B9LZW2; by sequence model)
- Geotalea uraniireducens (strain Rf4) (Geobacter uraniireducens): ispF (A5G939; by sequence model)
- Gillisella ampelina (strain ATCC BAA-846 / DSM 112012 / S4) (Agrobacterium vitis): ispDF (B9JW91; by sequence model)
- Glaesserella parasuis serovar 5 (strain SH0165) (Haemophilus parasuis): ispF (B8F4V8; by sequence model)
- Gloeobacter violaceus (strain ATCC 29082 / PCC 7421): ispF (Q7NFH8; by sequence model)
- Gluconobacter oxydans (strain 621H) (Gluconobacter suboxydans): ispDF (Q5FQD6; by sequence model)
- Granulibacter bethesdensis (strain ATCC BAA-1260 / CGDNIH1): ispDF (Q0BTD5; by sequence model)
- Haemophilus ducreyi (strain 35000HP / ATCC 700724): ispF (Q47956; by sequence model)
- Haemophilus influenzae (strain 86-028NP): ispF (Q4QMP5; by sequence model)
- Haemophilus influenzae (strain ATCC 51907 / DSM 11121 / KW20 / Rd): ispF (P44815; by sequence model)

Enzyme classification: EC 4.6.1.12, 2-C-methyl-D-erythritol 2,4-cyclodiphosphate synthase
Gene Ontology function: GO:0008685 2-C-methyl-D-erythritol 2,4-cyclodiphosphate synthase activity
Cross-references: EcoCyc RXN0-302; MetaCyc RXN0-302; KEGG R05637
Comment: Published in: Studies on the nonmevalonate pathway: Formation of 2-C-methyl-D-erythritol 2,4-cyclodiphosphate from 2-phospho-4-(cytidine 5′-diphospho)-2-C-methyl-D-erythritol." Takagi, M., Kuzuyama, T., Kaneda, K., Watanabe, H., Dairi, T. and Seto, H. Tetrahedron Lett. 41 (2000) 3395–3398.
Rhea entry RHEA:23864. (part 1 of 2)
